# exo-poly-alpha-digalacturonosidase
EC 3.2.1.82
Class: Hydrolases > Glycosylases > Glycosidases, i.e. enzymes that hydrolyse O- and S-glycosyl compounds
Systematic name: poly[(1->4)-alpha-D-galactosiduronate] non-reducing-end-digalacturonohydrolase
Also called: pehX (gene name); poly(1,4-alpha-D-galactosiduronate) digalacturonohydrolase; exopolygalacturonosidase (misleading); poly[(1->4)-alpha-D-galactosiduronate] digalacturonohydrolase; exo-poly-alpha-galacturonosidase

Reaction
- [(1->4)-alpha-D-galacturonosyl]n + H2O = alpha-D-galacturonosyl-(1->4)-D-galacturonate + [(1->4)-alpha-D-galacturonosyl]n-2

Reactions in KEGG
- Pectate + H2O <=> Digalacturonate + Pectate (R02360)

Substrates
- [(1->4)-alpha-D-galacturonosyl]n; H2O

Products
- alpha-D-galacturonosyl-(1->4)-D-galacturonate; [(1->4)-alpha-D-galacturonosyl]n-2

Comment
- The enzyme, characterized from bacteria, hydrolyses the second alpha-1,4-glycosidic bond from the non-reducing end of polygalacturonate, releasing digalacturonate.

Orthologs
- exo-poly-alpha-galacturonosidase (pehX, K18650)

History
- EC 3.2.1.82 created 1972, modified 2019

References
- Hasegawa S and Nagel CW. Isolation of an oligogalacturonate hydrolase from a Bacillus specie. Arch Biochem Biophys 124:513-20 (1968) PMID:5661621
- Hatanaka C and Ozawa J. Enzymic degradation of pectic acid. XIII. New exopolygalacturonase producing digalacturonic acid from pectic acid. J Agric Chem Soc Jpn 43:764-772 (1968)
- Hatanaka C and Ozawa J. Ber des O'Hara Inst 15:47 (1971)
- He SY and Collmer A. Molecular cloning, nucleotide sequence, and marker exchange mutagenesis of the exo-poly-alpha-D-galacturonosidase-encoding pehX gene of Erwinia chrysanthemi EC16. J Bacteriol 172:4988-95 (1990) PMID:2168372
